Reaction: cobalt-precorrin 3 dehydrogenase
KEGG reaction R08716

## Equation
Cobalt-factor III <=> Cobalt-precorrin 3

## Compounds
* Cobalt-precorrin 3 (C11539, C43H48CoN4O16)
* Cobalt-factor III (C17401, C43H46CoN4O16)

## Substrate-product pairs
* Cobalt-precorrin 3 / Cobalt-factor III (RC03472)

## Comment
* oxidoreduction
* incomplete reaction (unidentified donor)
